ZDHHC13: innate immunity interactions
Curated in InnateDB. Organism: Homo sapiens.

ZDHHC13 interacts with EGR1 (physical association; ZDHHC13 dna). chromatin immunoprecipitation assay, prostate cancer cell line, PMID 19032775